Complex: ERN1-MAP3K5-TRAF2 complex
Species: Homo sapiens
Database: CORUM
Synonyms: ASK1-IRE1alpha-TRAF2 complex
Functions: JNK cascade; response to endoplasmic reticulum stress; positive regulation of programmed cell death
Cell line: A549 cells
Purification: coimmunoprecipitation
Reference: PMID 27470364

Subunits (3):
- TRAF2 (TNF receptor associated factor 2): TNF receptor-associated factor 2
- ERN1 (endoplasmic reticulum to nucleus signaling 1): Serine/threonine-protein kinase/endoribonuclease IRE1
- MAP3K5 (mitogen-activated protein kinase kinase kinase 5): Mitogen-activated protein kinase kinase kinase 5
